MNXR155667: Beta alanine L glycine dipeptidase

Reaction: Beta alanylL glycine (MNXM1092593) + H2O (WATER) = D-alanine (MNXM1105731) + glycine (MNXM29)
Not balanced or not checked.

The same reaction in each source database:
- BiGG DALAGLYD (Beta alanine L glycine dipeptidase): D-Alanine + Glycine = H2O H2O + Beta alanylL glycine
